Source: MetaCyc pathway diagram

Processes:
1. 2 GGPP => prephytoene diphosphate + diphosphate
   catalysed by: CrtB; chloroplastic phytoene synthase [thylakoid membrane]; phytoene synthase; GRMZM2G300348
2. prephytoene diphosphate => diphosphate + 15-cis-phytoene
   catalysed by: phytoene synthase; CrtB; GRMZM2G300348; chloroplastic phytoene synthase [thylakoid membrane]
3. a plastoquinone + 15-cis-phytoene => 15,9'-di-cis-phytofluene + a plastoquinol
   catalysed by: CrtP
4. 15,9'-di-cis-phytofluene + a plastoquinone => 9,15,9'-tri-cis-ζ-carotene + a plastoquinol
   catalysed by: CrtP
5. 9,15,9'-tri-cis-ζ-carotene => 9,9'-di-cis-ζ-carotene
   catalysed by: NnrU [membrane]; ζ-carotene isomerase [chloroplast stroma]; 15-cis-ζ-carotene isomerase
6. 9,9'-di-cis-ζ-carotene + an electron-transfer quinone => an electron-transfer quinol + 7,9,9'-cis-neurosporene
   catalysed by: ζ-carotene desaturase
7. 7,9,9'-cis-neurosporene + an electron-transfer quinone => prolycopene + an electron-transfer quinol
   catalysed by: ζ-carotene desaturase
8. prolycopene => all-trans-lycopene
   catalysed by: CrtH; carotenoid isomerase; prolycopene isomerase; carotenoid isomerase (needs or is activated by NADPH, succinate, NADH)
9. all-trans-lycopene => γ-carotene
   catalysed by: CruA; CrtY; lycopene β-cyclase; lycopene β-cyclase (BLSMQ_3110, lycopene β-cyclase α subunit); lycopene β cyclase [plastid]; bifunctional phytoene synthase/lycopene cyclase; OSJNBb0031B09.22; chloroplastic/chromoplastic lycopene β cyclase
10. γ-carotene => β-carotene
   catalysed by: CruB; CrtY; CruA; OSJNBb0031B09.22; lycopene β cyclase [plastid]; bifunctional phytoene synthase/lycopene cyclase; chloroplastic/chromoplastic lycopene β cyclase; lycopene β-cyclase; lycopene β-cyclase (BLSMQ_3110, lycopene β-cyclase α subunit)
11. 2 a reduced ferredoxin [iron-sulfur] cluster + β-carotene + 2 H+ + O2 => 2 an oxidized ferredoxin [iron-sulfur] cluster + β-cryptoxanthin + H2O
   catalysed by: CrtR; CrtZ; CHYb1; β-carotene hydroxylase (inhibited by ellipticine); CrtS; β-ring hydroxylase
12. 2 a reduced ferredoxin [iron-sulfur] cluster + O2 + β-cryptoxanthin + 2 H+ => H2O + 2 an oxidized ferredoxin [iron-sulfur] cluster + zeaxanthin
   catalysed by: β-ring hydroxylase; CrtZ; CrtR; CrtS; CHYb1; β-carotene hydroxylase (inhibited by ellipticine)
13. 2 a reduced ferredoxin [iron-sulfur] cluster + 2 H+ + O2 + zeaxanthin => antheraxanthin + H2O + 2 an oxidized ferredoxin [iron-sulfur] cluster
   catalysed by: zeaxanthin epoxidase; zeaxanthin epoxidase [chloroplast]; 53522
14. 2 H+ + O2 + 2 a reduced ferredoxin [iron-sulfur] cluster + antheraxanthin => H2O + 2 an oxidized ferredoxin [iron-sulfur] cluster + violaxanthin
   catalysed by: zeaxanthin epoxidase [chloroplast]; 53522; zeaxanthin epoxidase
15. H+ + violaxanthin + L-ascorbate => L-dehydro-ascorbate + antheraxanthin + H2O
   catalysed by: violaxanthin de-epoxidase; antheraxanthin de-epoxidase / violaxanthin de-epoxidase [chloroplast thylakoid] (inhibited by L-dithiothreitol [chloroplast thylakoid]); violaxanthin deepoxidase / antheraxanthin deepoxidase
16. L-ascorbate + H+ + antheraxanthin => zeaxanthin + H2O + L-dehydro-ascorbate
   catalysed by: violaxanthin deepoxidase / antheraxanthin deepoxidase; antheraxanthin de-epoxidase / violaxanthin de-epoxidase [chloroplast thylakoid] (inhibited by L-dithiothreitol [chloroplast thylakoid])
17. violaxanthin => trans-neoxanthin
   catalysed by: neoxanthin synthase
18. trans-neoxanthin => 9'-cis-neoxanthin
19. all-trans-lycopene => δ-carotene
   catalysed by: lycopene ε cyclase [plastid]; lycopene ε-cyclase
20. δ-carotene => α-carotene
   catalysed by: OSJNBb0031B09.22; lycopene β-cyclase
21. O2 + NADPH + α-carotene + H+ => zeinoxanthin + H2O + NADP+
   catalysed by: β-ring hydroxylase
22. H+ + zeinoxanthin + NADPH + O2 => lutein + NADP+ + H2O
   catalysed by: carotene ε-monooxygenase

The pathway described above is: superpathway of carotenoid biosynthesis in plants

Identifier: CAROTENOID-PWY
